Rv0339c regulon
Mycobacterium tuberculosis H37Rv, Abasy Atlas

Regulator gene: transcriptional regulator

Activated targets (2):
- Rv0339c, transcriptional regulator: weak evidence
- iniB, isoniazid inducible protein IniB: weak evidence

Repressed targets (1):
- panB, 3-methyl-2-oxobutanoate hydroxymethyltransferase: weak evidence

Targets with no stated sign (8):
- Rv0340, hypothetical protein: weak evidence
- rpsD, 30S ribosomal protein S4: weak evidence
- PE_PGRS61, PE-PGRS family-related protein PE_PGRS61: weak evidence
- Rv3693, membrane protein: weak evidence
- Rv3706c, proline-rich protein: weak evidence
- Rv3647c, hypothetical protein: weak evidence
- Rv0094c, hypothetical protein: weak evidence
- PPE56, PPE family protein PPE56: weak evidence
